# Transferred to 5.4.3.3
EC 5.4.3.4
Class: Isomerases > Intramolecular transferases > Transferring amino groups

Comment
  Transferred entry: D-lysine 5,6-aminomutase. Now included in EC 5.4.3.3, lysine 5,6-aminomutase

History
  EC 5.4.3.4 created 1972, modified 2003, deleted 2017
